Target: N4BP3
Organism: Homo sapiens
Identifier: O15049
Protein name: NEDD4-binding protein 3

Regulation collected from pathway and interaction resources:
1. Binding partners, no direction known: RNF41 [HINT, HuRI, IntAct; PMID 26496610, 32296183]; YWHAG [HINT, HPRD; PMID 33961781, 35271311, 36931259, 15324660]

Intercellular roles and location: intracellular